Relations of Homo sapiens LIN52 in PhosphoSitePlus, through Pathway Commons

LIN52 has its phosphorylation controlled by DYRK1A [PMID 18452278, 19276368, 20058876, 20068231, 21498570, 21983960 and 14 more]; DYRK1B [PMID 18452278, 19276368, 20058876, 20068231, 21498570, 21983960 and 14 more].